# SNAP29
Organism: Homo sapiens
Identifier: O95721
Protein name: Synaptosomal-associated protein 29

Regulation collected from pathway and interaction resources:
NEK3 (Serine/threonine-protein kinase Nek3) activates SNAP29 [PhosphoSite, SIGNOR; PMID 29454964]
Signalling regulators without a cited paper, each acts on SNAP29: IGF1R [PhosphoPoint]
AR (Androgen receptor) regulates transcription of SNAP29 [HTRIdb; PMID 20610535]
Phosphorylation at Ser105 by NEK3 [PhosphoSite, SIGNOR; PMID 29454964]
Binding partners, no direction known: ATF4 [HINT, Lit-BM-17; PMID 26359495, 21988832]; CD7 [HINT, HPRD; PMID 11423532, 9852078]; COG6 [HINT, HuRI, IntAct; PMID 33961781, 32296183]; EHD1 [HINT, HPRD, HuRI, IntAct, Lit-BM-17; PMID 11423532, 15371016, 33961781, 32296183]; FAM9C [HINT, HuRI, IntAct; PMID 33961781, 32296183]; LURAP1 [HINT, HPRD, IntAct, SPIKE; PMID 33961781, 16189514, 17145710]; NSF [SPIKE; PMID 20562859]; RASSF7 [HINT, IntAct, Lit-BM-17; PMID 24366813, 33961781, 21988832, 26186194]; SNAP29 [HINT, HPRD; PMID 11423532, 25686604, 32817423]; STX12 [HINT, HPRD, IntAct, Lit-BM-17; PMID 26359495, 33961781, 35271311, 9852078, 25416956, 26186194]; STX16 [HINT, HuRI; PMID 33961781]; STX17 [HINT, HPRD, IntAct, KEGG; PMID 23217709, 25419848, 25686604, 32817423, 33422265, 33961781, 9852078]; STX1A [HINT, HPRD, Lit-BM-17; PMID 11707603, 26359495, 9852078, 24722188]; STX3 [HINT, HPRD, HuRI, IntAct, Lit-BM-17; PMID 33961781, 9852078, 32296183]; STX6 [HINT, HPRD, IntAct; PMID 25419848, 33422265, 33961781, 11423532, 9880331]; STX7 [HINT, HPRD, KEGG; PMID 33961781, 35271311, 9852078, 11423532]; TRAF3 [HINT, HuRI, InnateDB, IntAct; PMID 33961781, 22792062, 32296183]; VAMP2 [HINT, IntAct; PMID 33961781, 25416956]; VAMP3 [HINT, HuRI, IntAct; PMID 33961781, 35271311, 32296183]; VAMP5 [HINT, HuRI, IntAct; PMID 30833792, 33961781, 25416956, 32296183]; VAMP7 [HINT, HPRD, Lit-BM-17; PMID 12853575, 33961781, 26186194]; VAMP8 [HINT, IntAct, KEGG; PMID 23217709, 25419848, 25686604, 32817423, 33947832, 33961781, 35271311]

Intercellular roles and location: intracellular